Caption: Classical view of the RB pathway and RB function in mammalian cells. (A) Schematic representation of the canonical RB pathway. Small cell cycle inhibitors prevent the phosphorylation of RB and its family members by Cyclin/Cdk complexes. E2F transcription factors are major mediators of RB function in mammalian cells. (B) Examples of RB's mode of action in cells to restrain cell cycle progression and promote differentiation. (Top) Classically, RB binds to the regulatory regions of cell cycle genes via its interaction with E2F transcription factors and recruits repressor complexes to inhibit the expression of cell cycle genes. (Second from top) RB also controls the cell cycle by blocking the degradation of the p27 small cell cycle inhibitor (of the p21 family) by Skp2; high p27 levels can directly inhibit Cdk2 kinase activity and slow cell cycle progression. (Third from top) RB can promote differentiation in cooperation with other transcription factors, such as Runx2, in the bone lineage. (Bottom) RB can also control cell fate by controlling the expression of transcription factors involved in cellular differentiation, such as PPARγ during adipogenesis.
Paper: The retinoblastoma tumor suppressor and stem cell biology. Julien Sage. Genes Dev. 2012 Jul 1;26(13):1409-1420. PMC3403009, F1
Pathway figure: Classical view of the RB pathway and RB function in mammalian cells
